23,24-dihydrocucurbitacin B (cpd24565) in ModelSEED biochemistry

formula C32H48O8, charge 0, mass 560.0; SMILES CC(=O)OC(C)(C)CCC(=O)C(C)(O)C1[C@H](O)C[C@@]2(C)C3CC=C4[C@@H](C[C@H](O)C(=O)C4(C)C)[C@]3(C)C(=O)C[C@]12C; InChIKey QZJJDOYZVRUEDY-DKYZHUEVSA-N

MetaCyc CPD-5205

Formed in:
- NADPH + H+ + Cucurbitacin B => NADP + 23,24-dihydrocucurbitacin B (rxn36669, EC 1.3.1.5)
- NADH + H+ + Cucurbitacin B => NAD + 23,24-dihydrocucurbitacin B (rxn36670, EC 1.3.1.5)
Consumed in:
- 23,24-dihydrocucurbitacin B + NAD-P-OR-NOP <=> H+ + Cucurbitacin B + NADH-P-OR-NOP (rxn19331, EC 1.3.1.5)